Reaction: 4-aminobutanoate [side 1] + L-glutamate [side 2] = 4-aminobutanoate [side 2] + L-glutamate [side 1]
Mass and charge balanced. Transport between compartments.
Compounds:
- 4-aminobutanoate (MNXM192; chebi:59888), C4H9NO2, charge 0, SMILES [NH3+]CCCC(=O)[O-]
- L-glutamate (MNXM741173; chebi:29985), C5H8NO4, charge -1, SMILES [NH3+][C@@H](CCC(=O)[O-])C(=O)[O-]

The same reaction in each source database:
- BiGG: L-Glutamate [cytosol] + 4-Aminobutanoate [chloroplast] = 4-Aminobutanoate [cytosol] + L-Glutamate [chloroplast]
- BiGG: L-Glutamate [cytosol] + 4-Aminobutanoate [mitochondrion] = 4-Aminobutanoate [cytosol] + L-Glutamate [mitochondrion]
- BiGG: L-Glutamate [cytosol] + 4-Aminobutanoate [extracellular] = 4-Aminobutanoate [cytosol] + L-Glutamate [extracellular]
- BiGG: L-Glutamate [cytosol] + 4-Aminobutanoate [periplasm] = 4-Aminobutanoate [cytosol] + L-Glutamate [periplasm]
- MetaCyc: 4-aminobutanoate [inside] + L-glutamate [outside] <=> L-glutamate [inside] + 4-aminobutanoate [outside]
- Rhea: 4-aminobutanoate(in) + L-glutamate(out) = 4-aminobutanoate(out) + L-glutamate(in)
- ModelSEED: L-Glutamate [outside] + GABA [inside] = L-Glutamate [inside] + GABA [outside]
- VMH: 4-Aminobutanoate [cytosol] + L-glutamate [extracellular] => L-glutamate [cytosol] + 4-Aminobutanoate [extracellular]
- VMH: 4-Aminobutanoate [cytosol] + L-glutamate [periplasm] => L-glutamate [cytosol] + 4-Aminobutanoate [periplasm]

Names: Glutamate:gamma-aminobutyrate antiporter, chloroplast irreversible; Glutamate:gamma-aminobutyrate antiporter, mitochondrial irreversible; 4-aminobutyrate/glutamate antiport; 4-aminobutyrate/glutamate antiport (periplasm); L-glutamate:4-aminobutanoate antiport; TRANS-RXN-261.cp; Glutamate:gamma-aminobutyrate antiporter, irreversible; Glutamate:gamma-aminobutyrate antiporterirreversible; glutamate-gamma-aminobutyrate antiporter; GLUABUTt7; R_GLU4ABUTthi; R_GLU4ABUTtmi

Source identifiers: BiGG GLU4ABUTthi, BiGG GLU4ABUTtmi, BiGG GLUABUTt7, BiGG GLUABUTt7pp, MetaCyc TRANS-RXN-261, Rhea 28919, ModelSEED rxn08628, ModelSEED rxn10136, ModelSEED rxn34376, ModelSEED rxn34500, VMH GLUABUTt7, VMH GLUABUTt7pp
MetaNetX MNXR100276
